Prkcd, protein kinase C, delta (Macaca mulatta)

Lipid-related gene in the LIPID MAPS Proteome Database (LMP012917). Gene ID 170538. UniProt P09215.

Synonyms: Pkcd;
Alternate names: protein kinase C delta type; nPKC-delta;
Map Location: 16p16
EC Number: 2.7.11.13
Summary: mediates mitochondrial-dependent apoptosis [RGD, Feb 2006]
KEGG pathways: Chemokine signaling pathway; Estrogen signaling pathway; Fc epsilon RI signaling pathway; Fc gamma R-mediated phagocytosis; GnRH signaling pathway; Inflammatory mediator regulation of TRP channels; Neurotrophin signaling pathway; Tight junction; Type II diabetes mellitus; Vascular smooth muscle contraction
GO function: ATP binding (IEA); TIR domain binding (IPI); calcium-independent protein kinase C activity (IDA); metal ion binding (IEA); protein kinase C activity (ISS); protein kinase binding (IPI)
GO process: aging (IEP); apoptotic process (IEA); aspartate transport (IMP); cell cycle (IEA); cellular response to glucose starvation (IEP); cellular response to insulin stimulus (IEP); collagen metabolic process (IMP); defense response to bacterium (ISS); intracellular signal transduction (IDA); negative regulation of actin filament polymerization (ISS); negative regulation of filopodium assembly (ISS); negative regulation of glial cell apoptotic process (ISS); negative regulation of platelet aggregation (ISS); positive regulation of MAP kinase activity (IMP); positive regulation of MAPK cascade (IMP); positive regulation of apoptotic process (IMP); positive regulation of glucose import (IMP); positive regulation of superoxide anion generation (ISS); protein autophosphorylation (IDA); protein phosphorylation (IDA); response to amino acid (IEP); response to drug (IEP); response to ethanol (IEP); response to glucose (IEP); response to heat (IEP); response to hydrogen peroxide (IEP); response to hypoxia (IEP); response to mechanical stimulus (IEP); response to organic cyclic compound (IEP); response to organonitrogen compound (IEP); response to oxidative stress (IMP)
GO component: cytoplasm (IDA); cytosol (IDA); endoplasmic reticulum (ISS); membrane (IDA); mitochondrion (IDA); nucleus (IDA); plasma membrane (IDA)
Domains: AGC-kinase, C-terminal; C2 domain; Diacylglycerol/phorbol-ester binding; Protein kinase C, delta; Protein kinase C, delta/epsilon/eta/theta types; Protein kinase C-like, phorbol ester/diacylglycerol-binding domain; Protein kinase domain; Protein kinase, ATP binding site; Protein kinase, C-terminal; Protein kinase-like domain; Serine/threonine-protein kinase, active site; Serine/threonine/dual specificity protein kinase, catalytic domain